MNXR162774: reaction in the MetaNetX namespace

Reaction: trimethylamine + acetyl phosphate + thioredoxin disulfide + H2O = glycine betaine + Thioredoxin + phosphate
Not balanced or not checked.
Compounds:
- trimethylamine (MNXM1094294; chebi:58389), C3H10N, charge 1, SMILES C[NH+](C)C
- acetyl phosphate (MNXM280; chebi:22191), C2H3O5P, charge -2, SMILES CC(=O)OP(=O)([O-])[O-]
- thioredoxin disulfide (MNXM729076; chebi:18191), C6H8N2O2S2*4, charge 0, SMILES [*]N[C@@H](CSSC[C@H](N[*])C([*])=O)C([*])=O
- H2O (WATER; mnx:WATER), H2O, charge 0, SMILES [H]O[H]
- glycine betaine (MNXM289; chebi:17750), C5H11NO2, charge 0, SMILES C[N+](C)(C)CC(=O)[O-]
- Thioredoxin (MNXM741334; keggC:C00342), C10H14N4O4S2*4, charge 0, SMILES [*]N[C@@H](CS)C(=O)N[C@@H]([*])C(=O)N[C@@H]([*])C(=O)N[C@@H](CS)C([*])=O
- phosphate (MNXM9; chebi:43474), HO4P, charge -2, SMILES [H]OP(=O)([O-])[O-]

The same reaction in each source database:
- BiGG SR5: Acetyl phosphate + H2O H2O + Oxidized thioredoxin + Trimethylamine = Glycine betaine + Phosphate + Reduced thioredoxin
